Salicin-6P (cpd03698) in ModelSEED biochemistry

formula C13H17O10P, charge -2, mass 365.0; SMILES O=P([O-])([O-])OC[C@H]1O[C@@H](Oc2ccccc2CO)[C@H](O)[C@@H](O)[C@@H]1O; InChIKey FSJKOMDYZYBBLV-UJPOAAIJSA-L

Synonyms: 2-(hydroxymethyl)phenyl 6-O-phospho-beta-D-glucopyranoside; 2-(hydroxymethyl)phenyl 6-O-phosphonato-beta-D-glucopyranoside; Salicin 6-phosphate; [3,4,5-trihydroxy-6-[2-(hydroxymethyl)phenoxy]-tetrahydropyran-2-yl]methoxyphosphonic acid; [3,4,5-trihydroxy-6-[2-(hydroxymethyl)phenoxy]-tetrahydropyran-2-yl]methoxyphosphonic acid(2-); salicin 6-phosphate; salicin-6-p; salicin-6-phosphate

KEGG C06188; MetaCyc CPD-1181; ChEBI 64794; BiGG salc6p, salcn6p

Formed in:
- beta-D-Glucose 6-phosphate + Saligenin => H2O + Salicin-6P (rxn03482, EC 3.2.1.86)
- Phosphoenolpyruvate [inside] + Salicin [outside] => Pyruvate [inside] + Salicin-6P [inside] (rxn05647)
- Salicin + Protein N-pros-phosphohistidine <=> Salicin-6P + Protein histidine (rxn06678, EC 2.7.1.69)
- D-glucose-6-phosphate + Saligenin => H2O + Salicin-6P (rxn09992)
- Salicin [inside] + BglP-EIIBC-phosphate [outside] <=> Salicin-6P [outside] + BglP-EIIBC [outside] (rxn11179)
- Phosphoenolpyruvate [inside] + SALC [outside] => Pyruvate [inside] + Salicin-6P [inside] (rxn11269)
- H+ [inside] + Salicin [outside] + PTSH-PHOSPHORYLATED [inside] <=> Salicin-6P [inside] + Protein-Histidines [inside] (rxn48223)